Relations of Homo sapiens LXN in Comparative Toxicogenomics Database, through Pathway Commons
Gene-to-gene relations here were derived automatically, often by joining two papers through a shared chemical. They need not mean that one gene acts on the other.

LXN has its expression controlled by EGF [PMID 24758408]; TGFB1 [PMID 30165855].
LXN is affected by (-)-epigallocatechin 3-gallate [PMID 22079256]; 1,1,1-Trichloro-2-(o-chlorophenyl)-2-(p-chlorophenyl)ethane [PMID 18204070]; 17beta-estradiol [PMID 17404688, 19619570, 21185374, 23019147, 24758408, 30165855]; 2,2',5,5'-tetrachlorobiphenyl [PMID 36804509]; 2,3,7,8-tetrachlorodibenzodioxine [PMID 17517823, 19619570, 33387578, 34747641]; 3-isobutyl-1-methyl-7H-xanthine [PMID 16997883]; 5-aza-2'-deoxycytidine [PMID 17145863]; 8-Br-cAMP [PMID 16997883]; N(alpha)-methyl-L-tryptophan [PMID 31054353]; all-trans-retinoic acid [PMID 23830798]; azathioprine [PMID 19192274]; benzo[a]pyrene [PMID 21714911, 27901495]; benzo[a]pyrene diol epoxide I [PMID 20382639]; biochanin A [PMID 12111696]; bisphenol A [PMID 25181051, 27685785]; calcitriol [PMID 21592394]; cobalt dichloride [PMID 19320972]; crocidolite asbestos [PMID 18687144]; dexamethasone [PMID 16997883, 25047013]; diclofenac [PMID 19192274]; doxorubicin [PMID 29803840]; formaldehyde [PMID 23649840]; genistein [PMID 23019147]; glycidyl methacrylate [PMID 36641056]; lucanthone [PMID 21148553].
LXN is affected by methotrexate [PMID 19192274]; methylmercury chloride [PMID 28001369]; mifepristone [PMID 17584828]; paracetamol [PMID 21420995]; piroxicam [PMID 19192274]; potassium chromate [PMID 22079256]; progesterone [PMID 17404688]; sodium arsenite [PMID 29361514, 34032870, 37682722]; sodium aurothiomalate [PMID 19192274]; sulforaphane [PMID 31838189]; sunitinib [PMID 31533062]; temozolomide [PMID 31758290]; testosterone [PMID 21592394]; valproic acid [PMID 23179753, 25979313, 28001369, 29154799].